# acl-6, Protein ACL-6 (Caenorhabditis elegans)

Lipid-related gene in the LIPID MAPS Proteome Database (LMP008006). Gene ID 178928. UniProt Q22949, G8JY39.

Synonyms: CELE_F08F3.2
GO function: glycerol-3-phosphate O-acyltransferase activity (IEA)
GO process: phospholipid biosynthetic process (IEA)
GO component: mitochondrion (IDA); plasma membrane (IEA)
Domains: Glycerol-3-phosphate O-acyltransferase/Dihydroxyacetone phosphate acyltransferase; Glycerol-3-phosphate acyltransferase, PlsB; Phospholipid/glycerol acyltransferase